Koduru2022 - Lactobacillus salivarius ATCC 11741 (BioModels MODEL2210190008): Citrate cycle
Organism: Ligilactobacillus salivarius DSM 20555 = ATCC 11741
4 reactions and 4 genes.

reaction | equation | compartment | EC | gene rule | PMID
malate dehydrogenase | L-Malate + NAD+ <=> H+ + NADH + Oxaloacetate | cytoplasm | 1.1.1.37 | COBRAProtein291 [HMPREF0545_RS03665] | -
malate dehydrogenase | L-Malate + NADP+ <=> H+ + NADPH + Oxaloacetate | cytoplasm | 1.1.99.16 | COBRAProtein1 [HMPREF0545_RS07550] | -
2-Oxoglutarate dehydrogenase complex | 2-Oxoglutarate + CoA + NAD+ <=> CO2 + NADH + Succinyl-CoA | cytoplasm | 1.8.1.4 | COBRAProtein26 [HMPREF0545_RS06740] | -
Succinate dehydrogenase | FAD + Succinate => FADH2 + Fumarate | cytoplasm | 1.3.99.1 | COBRAProtein181 [HMPREF0545_RS07900] | - Closed in the default model.

Genes: COBRAProtein291, COBRAProtein1, COBRAProtein26, COBRAProtein181